L-valine biosynthesis in Saccharophagus degradans (strain 2-40 / ATCC 43961 / DSM 17024)

Class: Amino-acid biosynthesis

Sub-pathway: L-valine from pyruvate
Step 2 of 4: Ketol-acid reductoisomerase (NADP(+)), gene ilvC (Sde_2539), UniProt Q21HN0, EC 1.1.1.86
  (2R)-2,3-dihydroxy-3-methylbutanoate + NADP(+) = (2S)-2-acetolactate + NADPH + H(+) [RHEA:22068]
  (2R,3R)-2,3-dihydroxy-3-methylpentanoate + NADP(+) = (S)-2-ethyl-2-hydroxy-3-oxobutanoate + NADPH + H(+) [RHEA:13493]
  Cofactors: Mg(2+)
  Function: Involved in the biosynthesis of branched-chain amino acids (BCAA). Catalyzes an alkyl-migration followed by a ketol-acid reduction of (S)-2-acetolactate (S2AL) to yield (R)-2,3-dihydroxy-isovalerate. In the isomerase reaction, S2AL is rearranged via a Mg-dependent methyl migration to produce 3-hydroxy-3-methyl-2-ketobutyrate (HMKB). In the reductase reaction, this 2-ketoacid undergoes a metal-dependent reduction by NADPH to yield (R)-2,3-dihydroxy-isovalerate.
  Evidence for the pathway: by sequence model
Step 3 of 4: Dihydroxy-acid dehydratase, gene ilvD (Sde_0358), UniProt Q21NV7, EC 4.2.1.9
  (2R)-2,3-dihydroxy-3-methylbutanoate => 3-methyl-2-oxobutanoate + H2O [RHEA:24809]
  (2R,3R)-2,3-dihydroxy-3-methylpentanoate => (S)-3-methyl-2-oxopentanoate + H2O [RHEA:27694]
  Cofactors: [2Fe-2S] cluster, Mg(2+)
  Function: Functions in the biosynthesis of branched-chain amino acids. Catalyzes the dehydration of (2R,3R)-2,3-dihydroxy-3-methylpentanoate (2,3-dihydroxy-3-methylvalerate) into 2-oxo-3-methylpentanoate (2-oxo-3-methylvalerate) and of (2R)-2,3-dihydroxy-3-methylbutanoate (2,3-dihydroxyisovalerate) into 2-oxo-3-methylbutanoate (2-oxoisovalerate), the penultimate precursor to L-isoleucine and L-valine, respectively.
  Evidence for the pathway: by sequence model
